Organism: Burkholderia cenocepacia (strain HI2424)

Member: Fructose-1,6-bisphosphatase class 1, gene fbp (Bcen2424_1014), UniProt A0K5J0, EC 3.1.3.11
  beta-D-fructose 1,6-bisphosphate + H2O = beta-D-fructose 6-phosphate + phosphate [RHEA:11064]
  Cofactors: Mg(2+)
  Location: Cytoplasm
  Evidence for the pathway: by sequence model

Pathway: gluconeogenesis (carbohydrate biosynthesis) in Burkholderia cenocepacia (strain HI2424).
